PGD (Homo sapiens): relations recorded in PANTHER
These relations were computed from reaction records, so a cited paper may support only one of the underlying steps.

PGD catalyses a step that precedes the step catalysed by RPIA [PMID 3858849, 3932573, 3994686, 4382012, 8978909, 9920387 and 2 more].